2-deoxystreptamine biosynthesis in Streptomyces fradiae (Streptomyces roseoflavus)

Class: Metabolic intermediate biosynthesis

Sub-pathway: 2-deoxystreptamine from D-glucose 6-phosphate
Step 1 of 4: 2-deoxy-scyllo-inosose synthase, gene neoC, UniProt Q53U19, EC 4.2.3.124
  D-glucose 6-phosphate = 2-deoxy-L-scyllo-inosose + phosphate [RHEA:33071]
  Cofactors: NAD(+), Co(2+)
  Function: Catalyzes the intramolecular carbocycle formation from D-glucose-6-phosphate to 2-deoxy-scyllo-inosose (DOI).
Step 2 of 4: L-glutamine:2-deoxy-scyllo-inosose aminotransferase, gene neoB, UniProt Q53U20, EC 2.6.1.100, 2.6.1.101
  2-deoxy-L-scyllo-inosose + L-glutamine = 2-deoxy-scyllo-inosamine + 2-oxoglutaramate [RHEA:34147]
  3-amino-2,3-dideoxy-scyllo-inosose + L-glutamine = 2-deoxystreptamine + 2-oxoglutaramate [RHEA:34151]
  Cofactors: pyridoxal 5'-phosphate
Step 3 of 4: 2-deoxy-scyllo-inosamine dehydrogenase, gene neoA, UniProt Q53U21, EC 1.1.1.329
  2-deoxy-scyllo-inosamine + NADP(+) = 3-amino-2,3-dideoxy-scyllo-inosose + NADPH + H(+) [RHEA:33879] PMID:16506694
  2-deoxy-scyllo-inosamine + NAD(+) = 3-amino-2,3-dideoxy-scyllo-inosose + NADH + H(+) [RHEA:33883] PMID:16506694
  Cofactors: Zn(2+)
Step 4 of 4: L-glutamine:2-deoxy-scyllo-inosose aminotransferase, gene neoB, UniProt Q53U20, EC 2.6.1.100, 2.6.1.101
  2-deoxy-L-scyllo-inosose + L-glutamine = 2-deoxy-scyllo-inosamine + 2-oxoglutaramate [RHEA:34147]
  3-amino-2,3-dideoxy-scyllo-inosose + L-glutamine = 2-deoxystreptamine + 2-oxoglutaramate [RHEA:34151]
  Cofactors: pyridoxal 5'-phosphate
